MNXR116461: peptidyl-glutamate 4-carboxylase

Reaction: phylloquinol (MNXM1364297) + CO2 (MNXM13) + L-glutamic acid residue (MNXM59399) + O2 (MNXM735438) = 2,3-epoxyphylloquinone (MNXM1370934) + 2 H(+) (MNXM1) + gamma-carboxy-L-glutamate residue (MNXM728979) + H2O (WATER)
Mass and charge balanced.
Compounds:
- phylloquinol (MNXM1364297; chebi:28433), C31H48O2, charge 0, SMILES CC1=C(C/C=C(\C)CCC[C@H](C)CCC[C@H](C)CCCC(C)C)C(O)=C2C=CC=CC2=C1O
- CO2 (MNXM13; chebi:16526), CO2, charge 0, SMILES O=C=O
- L-glutamic acid residue (MNXM59399; chebi:29972), C5H7NO3*2, charge 0, SMILES [*]N[C@@H](CCC(=O)O)C([*])=O
- O2 (MNXM735438; chebi:15379), O2, charge 0, SMILES O=O
- 2,3-epoxyphylloquinone (MNXM1370934; chebi:15759), C31H46O3, charge 0, SMILES C/C(=C\CC12OC1(C)C(=O)C1=C(C=CC=C1)C2=O)CCC[C@H](C)CCC[C@H](C)CCCC(C)C
- H(+) (MNXM1; mnx:PROTON), H, charge 1, SMILES [H+]
- gamma-carboxy-L-glutamate residue (MNXM728979; chebi:84990), C6H5NO5*2, charge -2, SMILES [*]N[C@@H](CC(C(=O)[O-])C(=O)[O-])C([*])=O
- H2O (WATER; mnx:WATER), H2O, charge 0, SMILES [H]O[H]
EC numbers: 4.1.1.90 (peptidyl-glutamate 4-carboxylase)

The same reaction in each source database:
- MetaCyc RXN-10683: a [protein] 4-carboxy-L-glutamate + vitamin K 2,3-epoxide + H+ + H2O <= CO2 + a [protein]-alpha-L-glutamate + phylloquinol + dioxygen
- ModelSEED rxn48044: H2O + H+ + Vitamin K1 oxide + CPD-11500 = O2 + CO2 + Phytonadiol + Protein-alpha-L-Glutamates
